Organism: Homo sapiens

Subunits
Beta-2 adrenergic receptor (ADRB2, UniProt P07550). Beta-adrenergic receptors mediate the catecholamine- induced activation of adenylate cyclase through the action of G proteins. The beta-2-adrenergic receptor binds epinephrine with an approximately 30-fold greater affinity than it does norepinephrine
Cystic fibrosis transmembrane conductance regulator (CFTR, UniProt P13569), EC 3.6.3.49. Involved in the transport of chloride ions. May regulate bicarbonate secretion and salvage in epithelial cells by regulating the SLC4A7 transporter. Can inhibit the chloride channel activity of ANO1. Plays a role in the chloride and bicarbonate homeostasis during sperm epididymal maturation and capacitation.
Na(+)/H(+) exchange regulatory cofactor NHE-RF1 (SLC9A3R1, UniProt O14745). Scaffold protein that connects plasma membrane proteins with members of the ezrin/moesin/radixin family and thereby helps to link them to the actin cytoskeleton and to regulate their surface expression. Necessary for recycling of internalized ADRB2. Was first known to play a role in the regulation of the activity and subcellular location of SLC9A3. Necessary for cAMP-mediated phosphorylation and inhibition of SLC9A3. May enhance Wnt signaling. May participate in HTR4 targeting to microvilli. Interacts with MCC

Enzyme or complex: CFTR-NHERF-beta(2)AR signaling complex